A glycan

## Properties
- Mass: 1056
- Composition: (GlcNAc)1 (GlcNAc1N)1 (LFuc)1 (Man)3

Name of this glycan: (GlcNAc)1 (GlcNAc1N)1 (LFuc)1 (Man)3
KEGG glycan G05628
